OR4D2 (Homo sapiens): relations recorded in Comparative Toxicogenomics Database

OR4D2 is affected by benzo[a]pyrene [PMID 27901495]; bisphenol A [PMID 31601247]; crocidolite asbestos [PMID 17331233]; diuron [PMID 35967413].